Pentose catabolic pathway and d-galactose oxido-reductive and Leloir catabolic pathways in T
Deletion of either the regulatory gene ara1 or metabolic gene xki1 in Trichoderma reesei leads to increased CAZyme gene expression on crude plant biomass. Tiziano Benocci, et al. Biotechnol Biofuels. 2019;12:81. PMC6454604, F1

Pentose catabolic pathway and d-galactose oxido-reductive and Leloir catabolic pathways in T. reesei. The PCP diagram illustrates where the Δxki1 deletion affected the pathway. The d-galactose oxido-reductive pathway illustrates the shared enzymes with the PCP pathway. The diagrams were adapted from []

Automatic matches of the figure's words to Homo sapiens gene names (unchecked): LGALS1, LAD1, COL17A1, LGALS7, LGALS7B, CLC
